Mechlorethamine
organism not stated, Comparative Toxicogenomics Database, MeSH D008466

Interactions in context:
- Mechlorethamine results in increased expression of and results in increased phosphorylation of TRP53 protein (PMID 23845566)

Effects on cell and tissue processes:
- Mechlorethamine results in increased DNA alkylation (PMID 23933409)
